Glycerophospholipid metabolism pathway
Impact of gut microbiota on atypical endometrial hyperplasia and endometrial cancer: a comprehensive analysis of microbial composition and metabolomic profiling. Haochen Peng, et al. BMC Microbiol. 2026;26(NA). PMC12908365, F14

Glycerophospholipid metabolism pathway.This pathway illustrates the key steps in glycerophospholipid metabolism, including the synthesis and interconversion of phosphatidylcholine, phosphatidylethanolamine, and phosphatidylserine. Key enzymes such as LPAAT, LPCAT, LPSAT, and others are involved in these processes. The pathway is sourced from the KEGG database (https://www.kegg.jp/)
